DIAPH2-AS1 (Homo sapiens): relations recorded in Comparative Toxicogenomics Database

DIAPH2-AS1 is affected by Resveratrol [PMID 23557933]; S-(1,2-dichlorovinyl)-L-cysteine [PMID 35811015]; bisphenol A [PMID 31715268]; folic acid [PMID 21867686].